EC 2.8.1.2: 3-mercaptopyruvate sulfurtransferase (BRENDA) (part 1 of 3)
BRENDA pathways: cysteine metabolism; non-pathway related
KEGG pathways: Cysteine and methionine metabolism; Microbial metabolism in diverse environments; Sulfur metabolism
MetaCyc pathways: L-cysteine degradation III; thiosulfate disproportionation IV (rhodanese)

Protein in Homo sapiens: studied in [Scott 1980, Frendo 2002, Wrobel 2007, Jurkowska 2011, Tanizawa 2011]; identification of functional genetic polymorphisms [Billaut-Laden 2006]; MPST (P25325) [Yadav 2013, Fraesdorf 2014, Lec 2018, Panagaki 2020, Abdollahi Govar 2020, Zuhra 2019, Bronowicka-Adamska 2020, Yadav 2020, Hanaoka 2017]
Natural substrates and products in Homo sapiens: 3-mercaptopyruvate + cyanide -> pyruvate + thiocyanate [Scott 1980, Frendo 2002, Jurkowska 2011, Tanizawa 2011, Yadav 2013, Fraesdorf 2014]; participates in L-cysteine desulfuration [Frendo 2002]
Substrates and products in Homo sapiens: 3-mercaptopyruvate + HSO3- -> pyruvate + S2O3- [Tanizawa 2011]; 3-mercaptopyruvate sulfurtransferase in conjunction with cysteine (aspartate) aminotransferase contributes significantly in generating H2S from L-cysteine in the presence of alpha-ketoglutarate [Tanizawa 2011]; 3-mercaptopyruvate + 2-mercaptoethanol -> ? [Yadav 2013]; 3-mercaptopyruvate + dihydrolipoic acid -> ? [Yadav 2013]; 3-mercaptopyruvate + dithiothreitol -> ? [Yadav 2013, Fraesdorf 2014]; 3-mercaptopyruvate + glutathione -> ? [Yadav 2013]; 3-mercaptopyruvate + L-cysteine -> ? [Yadav 2013, Yadav 2020]; 3-mercaptopyruvate + L-homocysteine -> ? [Yadav 2013]; 3-mercaptopyruvate + thioredoxin -> ? (thioredoxin is the preferred persulfide acceptor) [Yadav 2013]; 3-mercaptopyruvate + thioredoxin -> pyruvate + persulfurated thioredoxin [Lec 2018, Yadav 2020]; 2-oxo-3-sulfanylpropanoate + [3-mercaptopyruvate sulfurtransferase]-L-cysteine -> pyruvate + [3-mercaptopyruvate sulfurtransferase]-S-sulfanyl-L-cysteine [Zuhra 2019]; 7-azido-4-methylcoumarin + L-cysteine -> ? [Zuhra 2019]; 7-azido-4-methylcoumarin + N-acetyl-L-cysteine -> ? [Zuhra 2019]; [3-mercaptopyruvate sulfurtransferase]-S-sulfanyl-L-cysteine + reduced thioredoxin -> hydrogen sulfide + [3-mercaptopyruvate sulfurtransferase]-L-cysteine + oxidized thioredoxin [Zuhra 2019]; 3-mercaptopyruvate + N-acetyl-L-cysteine -> ? [Yadav 2020]
Inhibitors (-) in Homo sapiens: menadione (1 h incubation at 0.02 mM leads to loss of the activity of 3-mercaptosulfurtransferase by 20%. In addition, thiosulfate sulfurtransferase and the level of sulfane sulfur and glutathione are decreased) [Wrobel 2007]; S-allyl-L-cysteine (significant decrease in MPST activity at 2245 microM after 24 h and 48 h incubation vs. 1000 microM is associated with decrease in sulfane sulfur levels) [Bronowicka-Adamska 2020]; thioredoxin (substrate inhibition of mitochondrial splice variant MPST2) [Yadav 2020]; 1-(2,4-dihydroxyphenyl)-2-[(4-hydroxy-5,6-dimethylthieno[2,3-d]pyrimidin-2-yl)sulfanyl]ethan-1-one (more than 80% inhibition at 0.01 mM) [Hanaoka 2017]; 2-[2-[(4-oxo-3,4,4a,8a-tetrahydroquinazolin-2-yl)sulfanyl]acetamido]thiophene-3-carboxamide (more than 80% inhibition at 0.01 mM) [Hanaoka 2017]; 2-[[2-(1,4-dihydronaphthalen-1-yl)-2-oxoethyl]sulfanyl]-6-methylpyrimidin-4(3H)-one (more than 80% inhibition at 0.01 mM, almost inactive towards cystathionine gamma-lyase and cystathionine beta-synthase, very low inhibiution of thiosulfate sulfurtransferase, Type II) [Hanaoka 2017]; 3-[(benzenesulfonyl)amino]benzoic acid (more than 80% inhibition at 0.01 mM) [Hanaoka 2017]
IC50 in Homo sapiens: 0.0017 mM for 2-[2-[(4-oxo-3,4,4a,8a-tetrahydroquinazolin-2-yl)sulfanyl]acetamido]thiophene-3-carboxamide (pH 7.4, 23°C) [Hanaoka 2017]; 0.0027 mM for 2-[[2-(1,4-dihydronaphthalen-1-yl)-2-oxoethyl]sulfanyl]-6-methylpyrimidin-4(3H)-one (pH 7.4, 23°C) [Hanaoka 2017]; 0.0057 mM for 3-[(benzenesulfonyl)amino]benzoic acid (pH 7.4, 23°C) [Hanaoka 2017]; 0.0063 mM for 1-(2,4-dihydroxyphenyl)-2-[(4-hydroxy-5,6-dimethylthieno[2,3-d]pyrimidin-2-yl)sulfanyl]ethan-1-one (pH 7.4, 23°C) [Hanaoka 2017]
KM in Homo sapiens: 0.0025 mM for thioredoxin (in 200 mM of HEPES, pH 7.4, at 37°C) [Yadav 2013]; 0.02 mM for 3-Mercaptopyruvate (glutathione as cosubstrate, in 200 mM of HEPES, pH 7.4, at 37°C) [Yadav 2013]; 0.022 mM for 3-Mercaptopyruvate (using L-cysteine as cosubstrate, in 200 mM of HEPES, pH 7.4, at 37°C) [Yadav 2013]; 0.025 mM for 3-Mercaptopyruvate (using dihydrolipioic acid as cosubstrate, in 200 mM of HEPES, pH 7.4, at 37°C) [Yadav 2013]; 0.026 mM for 3-Mercaptopyruvate (using dithiothreitol as cosubstrate, in 200 mM of HEPES, pH 7.4, at 37°C) [Yadav 2013]; 0.03 mM for 3-Mercaptopyruvate (using L-homocysteine as cosubstrate, in 200 mM of HEPES, pH 7.4, at 37°C) [Yadav 2013]; 0.13 mM for 3-Mercaptopyruvate (using 2-mercaptoethanol as cosubstrate, in 200 mM of HEPES, pH 7.4, at 37°C) [Yadav 2013]; 0.35 mM for 3-Mercaptopyruvate (using cyanide as cosubstrate, in 200 mM of HEPES, pH 7.4, at 37°C) [Yadav 2013]; 0.35 mM for 3-Mercaptopyruvate (using thioredoxin as cosubstrate, in 200 mM of HEPES, pH 7.4, at 37°C) [Yadav 2013]; 4.1 mM for L-cysteine (in 200 mM of HEPES, pH 7.4, at 37°C) [Yadav 2013]; 4.4 mM for dihydrolipoic acid (in 200 mM of HEPES, pH 7.4, at 37°C) [Yadav 2013]; 4.6 mM for dithiothreitol (in 200 mM of HEPES, pH 7.4, at 37°C) [Yadav 2013]; 6 mM for cyanide (in 200 mM of HEPES, pH 7.4, at 37°C) [Yadav 2013]; 12.5 mM for L-homocysteine (in 200 mM of HEPES, pH 7.4, at 37°C) [Yadav 2013]; 28 mM for glutathione (in 200 mM of HEPES, pH 7.4, at 37°C) [Yadav 2013]; 108 mM for 2-mercaptoethanol (in 200 mM of HEPES, pH 7.4, at 37°C) [Yadav 2013]; 0.54 mM for 3-Mercaptopyruvate (isoform TUM1-Iso2, with dithiothreitol as cosubstrate, at pH 10.5 and 37°C) [Fraesdorf 2014]; 0.55 mM for 3-Mercaptopyruvate (isoform TUM1-Iso1, with dithiothreitol as cosubstrate, at pH 10.5 and 37°C) [Fraesdorf 2014]; 1.29 mM for 3-Mercaptopyruvate (isoform TUM1-Iso2, with cyanide as cosubstrate, at pH 10.5 and 37°C) [Fraesdorf 2014]; 1.33 mM for 3-Mercaptopyruvate (isoform TUM1-Iso1, with cyanide as cosubstrate, at pH 10.5 and 37°C) [Fraesdorf 2014]; 2.59 mM for dithiothreitol (isoform TUM1-Iso2, with dithiothreitol as cosubstrate, at pH 10.5 and 37°C) [Fraesdorf 2014]; 2.69 mM for dithiothreitol (isoform TUM1-Iso1, with dithiothreitol as cosubstrate, at pH 10.5 and 37°C) [Fraesdorf 2014]; 4.45 mM for cyanide (isoform TUM1-Iso1, with cyanide as cosubstrate, at pH 10.5 and 37°C) [Fraesdorf 2014]; 4.5 mM for cyanide (isoform TUM1-Iso2, with cyanide as cosubstrate, at pH 10.5 and 37°C) [Fraesdorf 2014]
KM in Homo sapiens: 0.6 mM for 3-Mercaptopyruvate (mutant S239A, enzyme displays kinetic cooperativity with respect to 3-mercaptopyruvate and thioredoxin, pH 8.0, 30°C) [Lec 2018]; 0.79 mM for 3-Mercaptopyruvate (mutant H66A, enzyme displays kinetic cooperativity with respect to 3-mercaptopyruvate and thioredoxin, pH 8.0, 30°C) [Lec 2018]; 1.7 mM for 3-Mercaptopyruvate (wild-type, enzyme displays kinetic cooperativity with respect to 3-mercaptopyruvate and thioredoxin, pH 8.0, 30°C) [Lec 2018]; 6 mM for L-cysteine (pH 8.0, 37°C) [Zuhra 2019]; 11.4 mM for N-acetyl-L-cysteine (pH 8.0, 37°C) [Zuhra 2019]; 0.003 mM for thioredoxin (cytosolic splice variant MPST1, Hill coefficient 1.6, pH 7.4, 37°C) [Yadav 2020]; 0.0031 mM for thioredoxin (mitochondrial splice variant MPST2, Hill coefficient 1.4, pH 7.4, 37°C) [Yadav 2020]; 0.015 mM for 3-Mercaptopyruvate (cosubstrate N-acetyl-L-cysteine, mitochondrial splice variant MPST2, Hill coefficient 1.1, pH 7.4, 37°C) [Yadav 2020]; 0.02 mM for 3-Mercaptopyruvate (cosubstrate N-acetyl-L-cysteine, cytosolic splice variant MPST1, Hill coefficient 1.3, pH 7.4, 37°C) [Yadav 2020]; 0.022 mM for 3-Mercaptopyruvate (cosubstrate L-cysteine, mitochondrial splice variant MPST2, Hill coefficient 1.4, pH 7.4, 37°C) [Yadav 2020]; 0.024 mM for 3-Mercaptopyruvate (cosubstrate L-cysteine, cytosolic splice variant MPST1, Hill coefficient 1.6, pH 7.4, 37°C) [Yadav 2020]; 0.358 mM for 3-Mercaptopyruvate (cosubstrate thioredoxin, cytosolic splice variant MPST1, Hill coefficient 2.0, pH 7.4, 37°C) [Yadav 2020]; 0.36 mM for 3-Mercaptopyruvate (cosubstrate thioredoxin, mitochondrial splice variant MPST2, Hill coefficient 2.1, pH 7.4, 37°C) [Yadav 2020]; 3.8 mM for L-cysteine (cytosolic splice variant MPST1, Hill coefficient 1.4, pH 7.4, 37°C) [Yadav 2020]; 4.5 mM for L-cysteine (mitochondrial splice variant MPST2, Hill coefficient 1.6, pH 7.4, 37°C) [Yadav 2020]; 16 mM for N-acetyl-L-cysteine (mitochondrial splice variant MPST2, Hill coefficient 2.7, pH 7.4, 37°C) [Yadav 2020]; 17 mM for N-acetyl-L-cysteine (cytosolic splice variant MPST1, Hill coefficient 2.2, pH 7.4, 37°C) [Yadav 2020]
kcat in Homo sapiens: 0.3 s-1 for glutathione (in 200 mM of HEPES, pH 7.4, at 37°C) [Yadav 2013]; 0.8 s-1 for L-homocysteine (in 200 mM of HEPES, pH 7.4, at 37°C) [Yadav 2013]; 1.1 s-1 for L-cysteine (in 200 mM of HEPES, pH 7.4, at 37°C) [Yadav 2013]; 1.3 s-1 for thioredoxin (in 200 mM of HEPES, pH 7.4, at 37°C) [Yadav 2013]; 1.7 s-1 for dihydrolipoic acid (in 200 mM of HEPES, pH 7.4, at 37°C) [Yadav 2013]; 2.4 s-1 for cyanide (in 200 mM of HEPES, pH 7.4, at 37°C) [Yadav 2013]; 6.1 s-1 for dithiothreitol (in 200 mM of HEPES, pH 7.4, at 37°C) [Yadav 2013]; 229 s-1 for 2-mercaptoethanol (in 200 mM of HEPES, pH 7.4, at 37°C) [Yadav 2013]; 8.6 s-1 for 3-Mercaptopyruvate (isoform TUM1-Iso2, with cyanide as cosubstrate, at pH 10.5 and 37°C) [Fraesdorf 2014]; 8.8 s-1 for 3-Mercaptopyruvate (isoform TUM1-Iso1, with cyanide as cosubstrate, at pH 10.5 and 37°C) [Fraesdorf 2014]; 20.2 s-1 for 3-Mercaptopyruvate (isoform TUM1-Iso2, with dithiothreitol as cosubstrate, at pH 10.5 and 37°C) [Fraesdorf 2014]; 20.9 s-1 for 3-Mercaptopyruvate (isoform TUM1-Iso1, with dithiothreitol as cosubstrate, at pH 10.5 and 37°C) [Fraesdorf 2014]; 0.11 s-1 for 3-Mercaptopyruvate (mutant S239A, pH 8.0, 30°C) [Lec 2018]; 0.47 s-1 for 3-Mercaptopyruvate (wild-type, pH 8.0, 30°C) [Lec 2018]; 0.48 s-1 for 3-Mercaptopyruvate (mutant H66A, pH 8.0, 30°C) [Lec 2018]; 0.22 s-1 for N-acetyl-L-cysteine (cytosolic splice variant MPST1, Hill coefficient 2.2, pH 7.4, 37°C) [Yadav 2020]; 0.27 s-1 for N-acetyl-L-cysteine (mitochondrial splice variant MPST2, Hill coefficient 2.2, pH 7.4, 37°C) [Yadav 2020]; 0.4 s-1 for thioredoxin (cytosolic splice variant MPST1, Hill coefficient 1.6, pH 7.4, 37°C) [Yadav 2020]; 0.44 s-1 for L-cysteine (cytosolic splice variant MPST1, Hill coefficient 1.4, pH 7.4, 37°C) [Yadav 2020]; 0.44 s-1 for thioredoxin (mitochondrial splice variant MPST2, Hill coefficient 1.6, pH 7.4, 37°C) [Yadav 2020]; 0.5 s-1 for L-cysteine (mitochondrial splice variant MPST2, Hill coefficient 1.4, pH 7.4, 37°C) [Yadav 2020]
kcat/KM in Homo sapiens: 0.01 mM-1 s-1 for glutathione (in 200 mM of HEPES, pH 7.4, at 37°C) [Yadav 2013]; 0.06 mM-1 s-1 for L-homocysteine (in 200 mM of HEPES, pH 7.4, at 37°C) [Yadav 2013]; 0.27 mM-1 s-1 for L-cysteine (in 200 mM of HEPES, pH 7.4, at 37°C) [Yadav 2013]; 0.39 mM-1 s-1 for dihydrolipoic acid (in 200 mM of HEPES, pH 7.4, at 37°C) [Yadav 2013]; 0.4 mM-1 s-1 for cyanide (in 200 mM of HEPES, pH 7.4, at 37°C) [Yadav 2013]; 1.3 mM-1 s-1 for dithiothreitol (in 200 mM of HEPES, pH 7.4, at 37°C) [Yadav 2013]; 2.1 mM-1 s-1 for 2-mercaptoethanol (in 200 mM of HEPES, pH 7.4, at 37°C) [Yadav 2013]; 520 mM-1 s-1 for thioredoxin (in 200 mM of HEPES, pH 7.4, at 37°C) [Yadav 2013]; 1.9 mM-1 s-1 for cyanide (isoform TUM1-Iso2, with cyanide as cosubstrate, at pH 10.5 and 37°C) [Fraesdorf 2014]; 2 mM-1 s-1 for cyanide (isoform TUM1-Iso1, with cyanide as cosubstrate, at pH 10.5 and 37°C) [Fraesdorf 2014]; 6.6 mM-1 s-1 for 3-Mercaptopyruvate (isoform TUM1-Iso1, with cyanide as cosubstrate, at pH 10.5 and 37°C) [Fraesdorf 2014]; 6.7 mM-1 s-1 for 3-Mercaptopyruvate (isoform TUM1-Iso2, with cyanide as cosubstrate, at pH 10.5 and 37°C) [Fraesdorf 2014]; 7.7 mM-1 s-1 for dithiothreitol (isoform TUM1-Iso2, with dithiothreitol as cosubstrate, at pH 10.5 and 37°C) [Fraesdorf 2014]; 7.8 mM-1 s-1 for dithiothreitol (isoform TUM1-Iso1, with dithiothreitol as cosubstrate, at pH 10.5 and 37°C) [Fraesdorf 2014]; 38.2 mM-1 s-1 for 3-Mercaptopyruvate (isoform TUM1-Iso1, with dithiothreitol as cosubstrate, at pH 10.5 and 37°C) [Fraesdorf 2014]; 38.2 mM-1 s-1 for 3-Mercaptopyruvate (isoform TUM1-Iso2, with dithiothreitol as cosubstrate, at pH 10.5 and 37°C) [Fraesdorf 2014]; 0.013 mM-1 s-1 for N-acetyl-L-cysteine (cytosolic splice variant MPST1, Hill coefficient 2., pH 7.4, 37°C) [Yadav 2020]; 0.017 mM-1 s-1 for N-acetyl-L-cysteine (mitochondrial splice variant MPST2, Hill coefficient 2.2, pH 7.4, 37°C) [Yadav 2020]; 0.11 mM-1 s-1 for L-cysteine (cytosolic splice variant MPST1, Hill coefficient 1.4, pH 7.4, 37°C) [Yadav 2020]; 0.11 mM-1 s-1 for L-cysteine (mitochondrial splice variant MPST2, Hill coefficient 1.4, pH 7.4, 37°C) [Yadav 2020]; 0.44 mM-1 s-1 for thioredoxin (mitochondrial splice variant MPST2, Hill coefficient 1.6, pH 7.4, 37°C) [Yadav 2020]; 133 mM-1 s-1 for thioredoxin (cytosolic splice variant MPST1, Hill coefficient 1.6, pH 7.4, 37°C) [Yadav 2020]
Specific activity in Homo sapiens: 0.7 µmol/min/mg (mitochondrial splice variant MPST2, mutant S250A, substrate L-cysteine, pH 7.4, 37°C) [Yadav 2020]; 1 µmol/min/mg (mitochondrial splice variant MPST2, mutant D63A, substrate thioredoxin, pH 7.4, 37°C) [Yadav 2020]; 1.2 µmol/min/mg (mitochondrial splice variant MPST2, mutant H74A, substrate thioredoxin, pH 7.4, 37°C) [Yadav 2020]; 1.4 µmol/min/mg (mitochondrial splice variant MPST2, mutant D63A, substrate L-cysteine, pH 7.4, 37°C) [Yadav 2020]; 1.6 µmol/min/mg (mitochondrial splice variant MPST2, mutant H74A, substrate L-cysteine, pH 7.4, 37°C) [Yadav 2020]; 1.8 µmol/min/mg (wild-type mitochondrial splice variant MPST2, substrate L-cysteine, pH 7.4, 37°C) [Yadav 2020]; 2.3 µmol/min/mg (mitochondrial splice variant MPST2, mutant S250A, substrate thioredoxin, pH 7.4, 37°C) [Yadav 2020]; 2.3 µmol/min/mg (wild-type mitochondrial splice variant MPST2, substrate thioredoxin, pH 7.4, 37°C) [Yadav 2020]
Function in Homo sapiens: metabolism (the enzyme interacts with proteins involved in Moco and FeS cluster biosynthesis like L-cysteine desulfurase NFS1 and the rhodanese-like protein MOCS3) [Fraesdorf 2014]; metabolism (the first step of sulfur transfer that leads to pyruvate release and formation of the persulfide intermediate is very efficient. It critically depends on the electrostatic contribution provided by the CGSGVT catalytic loop, any role of the so-called Ser/His/Asp triad can be excluded. In a concerted mechanism, the water-mediated protonation of the pyruvate enolate and S0 transfer from the deprotonated 3-mercaptopyruvate to the thiolate form of the catalytic cysteine occur concomitantly) [Lec 2018]; physiological function (attenuation of 3MST by shRNA or pharmacological inhibition of 3MST significantly reduces endothelial cell proliferation,migration, and tube-like network formation. 3MST silencing also suppresses VEGF-induced endothelial cell migration. 3MST attenuation decreases mitochondrial respiration and mitochondrial ATP production, increases glucose uptake, and perturbes the entire endothelia cell metabolome) [Abdollahi Govar 2020]
Expression in Homo sapiens: up-regulated (N-acetylcysteine, presence for 24 h, about 60% increase in expression) [Zuhra 2019]
Localisation in Homo sapiens: cytosol (isoform TUM1-Iso1 and TUM1-Iso2) [Fraesdorf 2014]; mitochondrion (isoforms TUM1-Iso2) [Fraesdorf 2014]; mitochondrion [Panagaki 2020]; mitochondrion (partly) [Zuhra 2019]; cytosol (two splice variants of MPST, differing by 20 amino acids at the N-terminus, give rise to the cytosolic MPST1 and mitochondrial MPST2 isoforms) [Yadav 2020]; mitochondrion (two splice variants of MPST, differing by 20 amino acids at the N-terminus, give rise to the cytosolic MPST1 and mitochondrial MPST2 isoforms) [Yadav 2020]
Source tissue in Homo sapiens: erythrocyte [Scott 1980]; myometrium [Frendo 2002]; uterus [Frendo 2002]; U-373MG cell [Wrobel 2007, Jurkowska 2011]; A-375 cell [Jurkowska 2011]; astrocytoma cell [Jurkowska 2011]; melanoma cell [Jurkowska 2011]; neuroblastoma cell [Jurkowska 2011]; SH-SY5Y cell (highest expression) [Jurkowska 2011]; WM-35 cell [Jurkowska 2011]; fibroblast [Panagaki 2020]; EAhy 926 cell [Abdollahi Govar 2020]; SW-480 cell [Zuhra 2019]; HEK-293 cell [Hanaoka 2017]
Variants in Homo sapiens: identification of two intronic polymorphisms and a nonsense mutation in the enzyme gene of 50 unrelated French individuals. The nonsense mutation Y85Stop likely results in a severely truncated protein without enzymatic activity [Billaut-Laden 2006]; H66A (10fold decrease in kmax1/K3-mercaptopyruvate ratio relative to the wild-type) [Lec 2018]; S239A (no key role of residue S239 in the activation of the 3-mercaptopyruvate thiol group) [Lec 2018]; D63A (mitochondrial splice variant MPST2, mutation of catalytic triad, mutation of catalytic triad, specific activity in presence of cysteine is comparable to wild-type, specific activity with thioredoxin is 2.3fold decreased) [Yadav 2020]; H74A (mitochondrial splice variant MPST2, mutation of catalytic triad, specific activity in presence of cysteine is comparable to wild-type, specific activity with thioredoxin is 1.9fold decreased) [Yadav 2020]; S250A (mitochondrial splice variant MPST2, mutation of catalytic triad, specific activity with cysteine is 2.6fold lower than wild-type, with thioredoxin, specific activity is similar to wild-type) [Yadav 2020]
Subunits in Homo sapiens: x * 30000, SDS-PAGE [Yadav 2013]; x * 25000, SDS-PAGE [Fraesdorf 2014]
Molecular weight in Homo sapiens: 30000 Da (x * 30000, SDS-PAGE) [Yadav 2013]; 25000 Da (x * 25000, SDS-PAGE) [Fraesdorf 2014]
pH optimum in Homo sapiens: 8.2 [Yadav 2013]; 10.5 [Fraesdorf 2014]
Temperature optimum in Homo sapiens: 49 °C [Fraesdorf 2014]
Crystal structure in Homo sapiens: sitting drop vapor diffusion method, using 2 M ammonium sulfate, 0.1 M sodium acetate pH 4.5 and 0.02 M betaine hydrochloride [Yadav 2013]; in complex with inhibitors 2-[2-[(4-oxo-3,4,4a,8a-tetrahydroquinazolin-2-yl)sulfanyl]acetamido]thiophene-3-carboxamide and 2-[[2-(1,4-dihydronaphthalen-1-yl)-2-oxoethyl]sulfanyl]-6-methylpyrimidin-4(3H)-one. Persulfurated residue C248 interacts with the 4-pyrimidone-like aromatic ring of both compounds, and direct hydrogen bonding by R188 and S250 and water-mediated hydrogen bonding by E195 and R197 are observed [Hanaoka 2017]
Cloning in Homo sapiens: expressed in Escherichia coli BL21(DE3) cells [Yadav 2013, Fraesdorf 2014]; expression in Escherichia coli [Yadav 2020]
Purification in Homo sapiens: Ni-NTA agarose column chromatography and DEAE-Sepharose column chromatography [Yadav 2013]; glutathione-agarose column chromatography and benzamidine Sepharose column chromatography [Fraesdorf 2014]
Application in Homo sapiens: medicine (a significantly higher level of 3-MST protein expression is observed in Down syndrome (trisomy of human chromosome 21) fibroblasts compared to cells from healthy control individuals. The excess 3-MST is mainly localized to the mitochondrial compartment. Pharmacological inhibition of 3-MST activity improves mitochondrial electron transport and oxidative phosphorylation parameters and enhances cell proliferation in Down syndrome cells but not in healthy control cells) [Panagaki 2020]; medicine (colon cancer cells exposed to N-acetylcysteine for 24 h display increased expression and activity of MST and sulfide:quinone oxidoreductase. N-acetylcysteine persists at detectable levels inside the cells exposed to the drug for up to 24 h and sustains H2S synthesis by MST more effectively than cysteine) [Zuhra 2019]; medicine (after 24 h and 48 h incubation of MCF-7 cells with 2245 microM S-allyl-L-cysteine, induction of late apoptosis is observed. A decrease in cell viability is observed with increasing S-allyl-L-cysteine concentration and incubation time. S-allyl-L-cysteine has no significant cytotoxic effect on the MCF-7 cells upon all analyzed concentrations) [Bronowicka-Adamska 2020]; analysis (high-throughput screening of a large chemical library with a H2S-selective fluorescent probe, HSip-1, based on azamacrocyclic Cu2+ complex chemistry. HSip-1 can detect H2S in aqueous solution with high selectivity over biothiols, inorganic sulfur compounds, reactive oxygen species and reactive nitrogen species) [Hanaoka 2017]
Names used in Homo sapiens: rhodanese activity, EC 2.8.1.1 is a minor function of human erythrocyte beta-mercaptopyruvate sulfurtransferase [Scott 1980]; MPST [Jurkowska 2011, Fraesdorf 2014, Lec 2018, Zuhra 2019, Bronowicka-Adamska 2020]; 3-mercaptopyruvate sulphurtransferase [Tanizawa 2011]; 3MST [Tanizawa 2011, Hanaoka 2017]; mercaptopyruvate sulfurtransferase [Yadav 2013]; MST [Yadav 2013, Zuhra 2019]; 3-mercaptopyruvate:cyanide sulfurtransferase [Fraesdorf 2014]; TUM1 [Fraesdorf 2014]

Protein in Rattus norvegicus: studied in [Van den Hamer 1967, Wlodek 1982, Kasperczyk 1977, Nagahara 1998, Magahara 1999, Nagahara 2005, Shibuya 2009b, Nagahara 2013a, Mikami 2013]; Wistar [Koj 1975, Magahara 1995]; Mpst (P97532) [Magahara 1996, Nagahara 2008, Miyamoto 2014, Nagahara 2015, Zhao 2013, Nagahara 2018]; recombinant enzyme [Nagahara 2004]; Mpst (P97532) (Mpst (P97532): expression in Escherichia coli BL21 (DE3)) [Nagahara 2007]
Reaction and mechanism in Rattus norvegicus: 3-mercaptopyruvate + reduced thioredoxin = pyruvate + hydrogen sulfide + oxidized thioredoxin (mechanism) [Magahara 1999]
Natural substrates and products in Rattus norvegicus: 3-mercaptopyruvate + cyanide -> pyruvate + thiocyanate [Van den Hamer 1967, Wlodek 1982, Kasperczyk 1977, Koj 1975, Nagahara 1998, Magahara 1999, Magahara 1996, Magahara 1995, Nagahara 2013a, Nagahara 2015, Zhao 2013]; role in metabolism of some amino acids and low molecular weight sulfur compounds [Koj 1975]; cyanide detoxification [Magahara 1999]; MST contributes to maintain redox homeostasis [Nagahara 2007]; MST contributes to maintain redox homeostasis via exerting control over cysteine catabolism [Nagahara 2008]; 3MST and cytosolic and mitochondrial cysteine aminotransferases are localized to endothelial cells of the thoracic aorta and together enzymes produce H2S in this cell type. H2S is a smooth muscle relaxant released from endothelium [Shibuya 2009b]; 3-mercaptopyruvate + thioredoxin -> pyruvate + persulfurated thioredoxin [Nagahara 2015]; thiosulfate + cyanide -> SO32- + thiocyanate [Nagahara 2015]
Substrates and products in Rattus norvegicus: 2-mercaptoethanol + cyanide -> ethanol + thiocyanate [Kasperczyk 1977]; in the catalytic process of the enzyme, hydrogen peroxide is possibly produced by persulfide of the sulfur-accepted substrate and sulfur oxides are possibly produced in the redox cycle of persulfide formed at the catalytic site cysteine of the reaction intermediate [Nagahara 2013a]; 3-mercaptopyruvate + dithiothreitol -> ? [Miyamoto 2014]; after prolonged incubation of MST with thiosulfate, a trisulfide adduct becomes predominant at the sulfurated catalytic-site cysteine. When these adducts are reduced by Trx with reducing system H2S2 first appears, and then H2S and H2S3 [Nagahara 2018]; thiosulfate + [3-mercaptopyruvate sulfurtransferase]-L-cysteine -> sulfate + [3-mercaptopyruvate sulfurtransferase]-S-sulfanyl-L-cysteine [Nagahara 2018]; [3-mercaptopyruvate sulfurtransferase]-S-sulfanyl-L-cysteine + reduced thioredoxin -> hydrogen sulfide + [3-mercaptopyruvate sulfurtransferase]-L-cysteine + oxidized thioredoxin [Nagahara 2018]
Metals and ions in Rattus norvegicus: no copper protein [Van den Hamer 1967]
Activators (+) in Rattus norvegicus: 1,4-dithiothreitol [Nagahara 2007]; dithiothreitol (activates MST chiefly via reduction of a sulfenyl Cys247) [Nagahara 2007, Nagahara 2008]; reduced glutathione does not affect MST activity [Nagahara 2007, Nagahara 2008]; thioredoxin (Escherichia coli and rat thioredoxin activate the enzyme to 2.3- and 4.9fold the levels of activation by dithiothreitol-treated and -untreated enzyme, resp. Activation occurs via cleavage of the intersubunit bonds of the enzyme dimer at C154 and C263. Escherichia coli thioredoxin with substitution C35S forms adducts with the enzyme and activates after treatment with dithiotreitol) [Nagahara 2007]; thioredoxin (Escherichia coli or rat reduced thioredoxin (Trx) cleaves the intersubunit disulfide bond to activate MST to 2.3- and 4.9fold the levels of activation of dithiothreitol (DTT)-treated and DTT-untreated MST, respectively. An intersubunit disulfide bond serves as a redox switch for enzyme activation) [Nagahara 2007]; thioredoxin (a low redox potential sulfenate is reversibly formed at a catalytic site cysteine so as to inhibit MST, and thioredoxin-dependent reduction of the sulfenate restored the MST activity) [Nagahara 2008]; thioredoxin (an intermolecular disulfide bond serves as a thioredoxin-dependent redox-sensing switch for the regulation of the enzymatic activity of 3-mercaptopyruvate sulfurtransferase. A cysteine residue on the surface of each subunit is oxidized to form an intersubunit disulfide bond so as to decrease MST activity, and thioredoxin-specific conversion of a dimer to a monomer increased MST acitvity) [Nagahara 2008]; thioredoxin (rat-reduced thioredoxin activates the enzyme 2.3fold after treatment with dithiothreitol, but dithiothreitol does not increase enzyme activity. The Escherichia coli thioredoxin-thioredoxin reductase-NADPH system more effectively increases enzyme activity to 4.5fold that of the control than the rat thioredoxin-thioredoxin reductase-NADPH system, which increases enzyme activity to 3fold that of the control) [Nagahara 2013a]
Inhibitors (-) in Rattus norvegicus: 3-Chloropyruvate (one-on-one manner of inactivation, pseudo first-order kinetics) [Nagahara 2004]; hydrogen peroxide (together with stoichiometric concentration of tetrathionate, renaturation by dithiothreitol or thioredoxin. Excess molar ratio of hydrogen peroxide inactivates) [Nagahara 2005]; iodoacetate [Nagahara 2005, Nagahara 2013a]; tetrathionate [Nagahara 2005]; tetrathionate (reduced GSH and GSH together with the reducing system partially restore the activity of tetrathionate-inhibited enzyme. Enzyme that is oxidized by an excess molar dose of tetrathionate is completely reactivated by dithiothreitol, reduced thioredoxin, and thioredoxin together with the reducing system) [Nagahara 2013a]; hydrogen peroxide (strong inhibition) [Nagahara 2015]; tetrathionate (strong inhibition) [Nagahara 2015]; 2-oxobutyrate (uncompetitive inhibition) [Zhao 2013]
Ki in Rattus norvegicus: 3.74 mM for 3-Chloropyruvate (pH 9.7, 25°C, mutant R196G) [Nagahara 2004]; 4 mM for 3-Chloropyruvate (pH 9.7, 25°C, wild-type) [Nagahara 2004]; 20 mM for 3-Chloropyruvate (pH 9.7, 25°C, mutant R187G) [Nagahara 2004]; 0.12 mM for hydrogen peroxide (pH 7.4, 0°C) [Nagahara 2005]; 0.178 mM for tetrathionate (pH 7.4, 0°C) [Nagahara 2005]
KM in Rattus norvegicus: 7.4-7.7 mM for 3-Mercaptopyruvate [Kasperczyk 1977]; 152-155 mM for 2-mercaptoethanol [Kasperczyk 1977]; 0.49 mM for 3-Mercaptopyruvate (S249A mutant) [Magahara 1996]; 1.1 mM for 3-Mercaptopyruvate (S249K mutant) [Magahara 1996]; 1.2 mM for 3-Mercaptopyruvate (wild-type enzyme) [Magahara 1996]; 2.1 mM for 3-Mercaptopyruvate (G248R mutant) [Magahara 1996]; 11 mM for 3-Mercaptopyruvate (R196G mutant) [Magahara 1996]; 70 mM for 3-Mercaptopyruvate (R187G mutant) [Magahara 1996]; 73 mM for 3-Mercaptopyruvate (pH 9.6) [Magahara 1995]
kcat in Rattus norvegicus: 0.0783 s-1 for 3-Mercaptopyruvate (S249K mutant) [Magahara 1999]; 0.233 s-1 for 3-Mercaptopyruvate (G248R mutant) [Magahara 1999]; 0.917 s-1 for 3-Mercaptopyruvate (S249A mutant) [Magahara 1999]; 1.03 s-1 for 3-Mercaptopyruvate (wild-type enzyme) [Magahara 1999]; 1.07 s-1 for 3-Mercaptopyruvate (R196G mutant) [Magahara 1999]; 5.67 s-1 for 3-Mercaptopyruvate (R187G mutant) [Magahara 1999]; 25 s-1 for 3-Mercaptopyruvate (pH 9.55) [Magahara 1995]
Specific activity in Rattus norvegicus: 232 µmol/min/mg (liver enzyme) [Van den Hamer 1967]; 498 µmol/min/mg (erythrocyte enzyme) [Van den Hamer 1967]; 24.27 µmol/min/mg (mitochondrial fraction) [Koj 1975]; 1.74 µmol/min/mg (liver, cytosolic fraction) [Nagahara 1998]; 5.26 µmol/min/mg (liver, mitochondrial fraction) [Nagahara 1998]; 3793 µmol/min/mg [Magahara 1995]
Function in Rattus norvegicus: physiological function (3MST and cytosolic and mitochondrial cysteine aminotransferases are localized to endothelial cells of the thoracic aorta and together enzymes produce H2S in this cell type. H2S is a smooth muscle relaxant released from endothelium) [Shibuya 2009b]; physiological function (the enzyme serves not only as an enzyme in cysteine catabolism, but also as an antioxidant protein) [Nagahara 2013a]; metabolism (the enzyme is, together with cysteine aminotransferase, primarily responsible for H2S production in peripheral neurons) [Miyamoto 2014]
Expression in Rattus norvegicus: down-regulated (following permanent middle cerebral artery occlusion, the enzyme is down-regulated in both the cortex and striatum, but not in the corpus collosum) [Zhao 2013]

References:
[Scott 1980] Scott, E.M.; Wright, R.C. Identity of beta-mercaptopyruvate sulfurtransferase and rhodanese in human erythrocytes (1980), Biochem. Biophys. Res. Commun., 97, 1334-1338.
[Van den Hamer 1967] Van den Hamer, C.J.A.; morell, A.G.; Scheinberg, I.H. A study of the cooper content of beta-mercaptopyruvate trans-sulfurase (1967), J. Biol. Chem., 242, 2514-2516.
[Wlodek 1982] Wlodek, L.; Ostrowski, W.S. 3-Mercaptopyruvate sulphurtransferase from rat erythrocytes (1982), Acta Biochim. Pol., 29, 121-133.
[Kasperczyk 1977] Kasperczyk, H.; Koj, A.; Wasylewski, Z. Similarity of some molecular and catalytic parameters of mitochondrial and cytosolic mercaptopyruvate sulfurtransferase from rat liver (1977), Bull. Acad. Pol. Sci. Biol. Sci., 25, 7-13.
[Koj 1975] Koj, A.; Frendo, J.; Wojtczak, L. Subcellular distribution and intramitochondrial localization of three sulfurtransferases in rat liver (1975), FEBS Lett., 57, 42-46.
[Frendo 2002] Frendo, J.; Wrobel, M.; Was, K. 3-Mercaptopyruvate sulfurtransferase and rhodanese activities in human myometrium and leiomyomas of the uterus (2002), Nowotwory J. Oncol., 52, 123-125.
[Nagahara 1998] Nagahara, N.; Ito, T.; Kitamura, H.; Nishino, T. Tissue and subcellular distribution of mercaptopyruvate sulfurtransferase in the rat: confocal laser fluorescence and immunoelectron microscopic studies combined with biochemical analysis (1998), Histochem. Cell Biol., 110, 243-250.
[Magahara 1999] Magahara, N.; Ito, T.; Minami, M. Mercaptopyruvate sulfurtransferase as a defense against cyanide toxication: molecular properties and mode of detoxification (1999), Histol. Histopathol., 14, 1277-1286.
[Magahara 1996] Magahara, N.; Nishino, T. Role of amino acid residues in the active site of rat liver mercaptopyruvate sulfurtransferase. CDNA cloning, overexpression, and site-directed mutagenesis (1996), J. Biol. Chem., 271, 27395-27401.
[Magahara 1995] Magahara, N.; Okazaki, T.; Nishino, T. Cytosolic mercaptopyruvate sulfurtransferase is evolutionarily related to mitochondrial rhodanese. Striking similarity in active site amino acid sequence and the increase in the mercaptopyruvate sulfurtransferase activity of rhodanese by site-directed mutagenesis (1995), J. Biol. Chem., 270, 16230-16235.
[Nagahara 2004] Nagahara, N.; Sawada, N.; Nakagawa, T. Affinity labeling of a catalytic site, cysteine(247), in rat mercaptopyruvate sulfurtransferase by chloropyruvate as an analog of a substrate (2004), Biochimie, 86, 723-729.
[Nagahara 2005] Nagahara, N.; Katayama, A. Post-translational regulation of mercaptopyruvate sulfurtransferase via a low redox potential cysteine-sulfenate in the maintenance of redox homeostasis (2005), J. Biol. Chem., 280, 34569-34576.
[Wrobel 2007] Wrobel, M.; Jurkowska, H. Menadione effect on L-cysteine desulfuration in U373 cells (2007), Acta Biochim. Pol., 54, 407-411.
[Nagahara 2007] Nagahara, N.; Yoshii, T.; Abe, Y.; Matsumura, T. Thioredoxin-dependent enzymatic activation of mercaptopyruvate sulfurtransferase. An intersubunit disulfide bond serves as a redox switch for activation (2007), J. Biol. Chem., 282, 1561-1569.
[Billaut-Laden 2006] Billaut-Laden, I.; Rat, E.; Allorge, D.; Crunelle-Thibaut, A.; Cauffiez, C.; Chevalier, D.; Lo-Guidice, J.M.; Broly, F. Evidence for a functional genetic polymorphism of the human mercaptopyruvate sulfurtransferase (MPST), a cyanide detoxification enzyme (2006), Toxicol. Lett., 165, 101-111.
[Nagahara 2008] Nagahara, N. A novel mercaptopyruvate sulfurtransferase thioredoxin-dependent redox-sensing molecular switch: a mechanism for the maintenance of cellular redox equilibrium (2008), Mini Rev. Med. Chem., 8, 585-589.
[Shibuya 2009b] Shibuya, N.; Mikami, Y.; Kimura, Y.; Nagahara, N.; Kimura, H. Vascular endothelium expresses 3-mercaptopyruvate sulfurtransferase and produces hydrogen sulfide (2009), J. Biochem., 146, 623-626.
[Jurkowska 2011] Jurkowska, H.; Placha, W.; Nagahara, N.; Wrobel, M. The expression and activity of cystathionine-gamma-lyase and 3-mercaptopyruvate sulfurtransferase in human neoplastic cell lines (2011), Amino Acids, 41, 151-158.
[Nagahara 2013a] Nagahara, N. Regulation of mercaptopyruvate sulfurtransferase activity via intrasubunit and intersubunit redox-sensing switches (2013), Antioxid. Redox Signal., 19, 1792-1802.
[Mikami 2013] Mikami, Y.; Shibuya, N.; Ogasawara, Y.; Kimura, H. Hydrogen sulfide is produced by cystathionine gamma-lyase at the steady-state low intracellular Ca2+ concentrations (2013), Biochem. Biophys. Res. Commun., 431, 131-135.
[Tanizawa 2011] Tanizawa, K. Production of H2S by 3-mercaptopyruvate sulphurtransferase (2011), J. Biochem., 149, 357-359.
[Yadav 2013] Yadav, P.K.; Yamada, K.; Chiku, T.; Koutmos, M.; Banerjee, R. Structure and kinetic analysis of H2S production by human mercaptopyruvate sulfurtransferase (2013), J. Biol. Chem., 288, 20002-20013.
[Fraesdorf 2014] Fraesdorf, B.; Radon, C.; Leimkuehler, S. Characterization and interaction studies of two isoforms of the dual localized 3-mercaptopyruvate sulfurtransferase TUM1 from humans (2014), J. Biol. Chem., 289, 34543-34556.
[Miyamoto 2014] Miyamoto, R.; Otsuguro, K.; Yamaguchi, S.; Ito, S. Contribution of cysteine aminotransferase and mercaptopyruvate sulfurtransferase to hydrogen sulfide production in peripheral neurons (2014), J. Neurochem., 130, 29-40.
[Nagahara 2015] Nagahara, N.; Nagano, M.; Ito, T.; Suzuki, H. Redox regulation of mammalian 3-mercaptopyruvate sulfurtransferase (2015), Methods Enzymol., 554, 229-254.
[Zhao 2013] Zhao, H.; Chan, S.J.; Ng, Y.K.; Wong, P.T. Brain 3-mercaptopyruvate sulfurtransferase (3MST): cellular localization and downregulation after acute stroke (2013), PLoS ONE, 8, e67322.
[Lec 2018] Lec, J.; Boutserin, S.; Mazon, H.; Mulliert, G.; Boschi-Muller, S.; Talfournier, F. Unraveling the mechanism of cysteine persulfide formation catalyzed by 3-mercaptopyruvate sulfurtransferases (2018), ACS Catal., 8, 2049-2059 .
[Nagahara 2018] Nagahara, N.; Koike, S.; Nirasawa, T.; Kimura, H.; Ogasawara, Y. Alternative pathway of H2S and polysulfides production from sulfurated catalytic-cysteine of reaction intermediates of 3-mercaptopyruvate sulfurtransferase (2018), Biochem. Biophys. Res. Commun., 496, 648-653 .
[Panagaki 2020] Panagaki, T.; Randi, E.B.; Szabo, C. Role of 3-mercaptopyruvate sulfurtransferase in the regulation of proliferation and cellular bioenergetics in human Down syndrome fibroblasts (2020), Biomolecules, 10, 653 .
[Abdollahi Govar 2020] Abdollahi Govar, A.; Toero, G.; Szaniszlo, P.; Pavlidou, A.; Bibli, S.I.; Thanki, K.; Resto, V.A.; Chao, C.; Hellmich, M.R.; Szabo, C.; Papapetropoulos, A.; Modis, K. 3-Mercaptopyruvate sulfurtransferase supports endothelial cell angiogenesis and bioenergetics (2020), Br. J. Pharmacol., 177, 866-883 .
[Zuhra 2019] Zuhra, K.; Tome, C.S.; Masi, L.; Giardina, G.; Paulini, G.; Malagrino, F.; Forte, E.; Vicente, J.B.; Giuffre, A. N-acetylcysteine serves as substrate of 3-mercaptopyruvate sulfurtransferase and stimulates sulfide metabolism in colon cancer cells (2019), Cells, 8, 828 .
[Bronowicka-Adamska 2020] Bronowicka-Adamska, P.; Bentke, A.; Lasota, M.; Wrobel, M. Effect of S-allyl-L-cysteine on MCF-7 cell line 3-mercaptopyruvate sulfurtransferase/sulfane sulfur system, viability and apoptosis (2020), Int. J. Mol. Sci., 21, 1090 .
[Yadav 2020] Yadav, P.; Vitvitsky, V.; Carballal, S.; Seravalli, J.; Banerjee, R. Thioredoxin regulates human mercaptopyruvate sulfurtransferase at physiologically-relevant concentrations (2020), J. Biol. Chem., 295, 6299-6310 .
[Hanaoka 2017] Hanaoka, K.; Sasakura, K.; Suwanai, Y.; Toma-Fukai, S.; Shimamoto, K.; Takano, Y.; Shibuya, N.; Terai, T.; Komatsu, T.; Ueno, T.; Ogasawara, Y.; Tsuchiya, Y.; Watanabe, Y.; Kimura, H.; Wang, C.; Uchiyama, M.; Kojima, H.; Okabe, T.; Urano, Y.; Shimizu, T.; Nagano, T. Discovery and mechanistic characterization of selective inhibitors of H2S-producing enzyme 3-mercaptopyruvate sulfurtransferase (3MST) targeting active-site cysteine persulfide (2017), Sci. Rep., 7, 40227 .